A KEGG ortholog group

[Pathways]
mRNA surveillance pathway (map03015)

[Functional classification]
KEGG Orthology (KO) > Brite Hierarchies > Protein families: genetic information processing > Messenger RNA biogenesis
Messenger RNA biogenesis > Eukaryotic type > mRNA processing factors > 3' end processing > Pre-mRNA cleavage factor Im (CFIm)

Name of this ortholog: cleavage and polyadenylation specificity factor subunit 5
KEGG ortholog K14397
Symbol: NUDT21, CPSF5, CFIM25

[Genes in model organisms]
Homo sapiens (human): NUDT21
Mus musculus (house mouse): Nudt21
Drosophila melanogaster (fruit fly): Cpsf5
Caenorhabditis elegans (nematode): cfim-1
Arabidopsis thaliana (thale cress): AT4G25550, CFIM-25
Rattus norvegicus (rat): Nudt21
Danio rerio (zebrafish): nudt21
Oryza sativa japonica (Japanese rice): 4337444, 4345502

[References]
Brown KM and Gilmartin GM. A mechanism for the regulation of pre-mRNA 3' processing by human cleavage factor Im. Mol Cell 12:1467-76 (2003) doi:10.1016/S1097-2765(03)00453-2
